Pathway figure: TLR-induced corneal inflammation
Paper: Toll-like Receptors at the Ocular Surface. Eric Pearlman, et al. Ocul Surf. ;6(3):108-116. PMC3403823, F1
Text mining of the figure suggests these Homo sapiens genes: TLR2, TLR4, TLR9, TLR3, MYD88, TRAF6, IRF3
Text mining of the figure suggests these Mus musculus genes: Tlr2, Tlr4, Tlr9, Tlr3, Myd88, Traf6, Cxcl1

Caption: A model for TLR-induced corneal inflammation. Physical disruption of the corneal epithelium and exposure to microbial products, including lipoproteins (Pam3Cys), dsRNA (Poly[I:C]), LPS or flagellin, initiates MyD88-dependent or TRIF-dependent signaling. The MyD88 pathway activates MAP kinase (p42/p44, JNK, and p38) and NF-κB, resulting in expression of CXC chemokines. In contrast, the TRIF pathway activates IRF-3, MAP kinases JNK and p38, and NF-κB, resulting in production of CCL5/RANTES and type I interferons. Chemokine production stimulates macrophage and neutrophil infiltration into the cornea and subsequent loss of corneal clarity. (Adapted from Johnson A, Pearlman E and Johnson AC, Li X, Pearlman E.)
